Schema of a B
Metabolic and physiological interdependencies in the Bathymodiolus azoricus symbiosis. Ruby Ponnudurai, et al. ISME J. 2017 Feb;11(2):463-477. PMC5270565, F1

Schema of a B. azoricus gill bacteriocyte. (a) Dissected B. azoricus specimen showing gills and gill filaments. (b) Schema of single gill filament. (c) Schematic cross-section of a gill filament showing bacteriocytes. (d) A single bacteriocyte showing the central pathways of the symbionts. Symbionts (thiotroph: green, methanotroph: red) are located inside vacuoles (white) surrounded by the bacteriocyte cytosol (brown) with gases and substrates exchanged between vent fluids (blue) flushing the gills. An overview of the basic metabolic processes occurring in the symbionts is shown. AT: ammonium transporter, DH: dehydrogenase, DeNit: denitrification, FormAsn: formaldehyde assimilation, FormOx: formaldehyde oxidation to formate and CO2, HydOx: hydrogen oxidation, MetOx: methane oxidation by pMMO (particulate methane-monooxygenase enzyme complex) to methanol and then to formaldehyde (see for details), NitAsn: nitrogen assimilation, NitRes: nitrate respiration (see for details on nitrogen metabolism), NT: nitrate transporter, OxRes: Oxidative phosphorylation with oxygen as terminal electron acceptor, SOX: thiosulfate oxidation, SulfOx: sulfide oxidation via the rDSR-APS-Sat pathway (see ), TCA: tricarboxylic acid cycle, TRAP: tripartite ATP-independent periplasmic transporter, T1SS: Type I secretion system, T2SS: Type II secretion system. *toxins are known to be secreted by the thiotrophs ().
